MNXR174664: Mg2+-ATPase

Reaction: H(+) [side 1] + 24:0-18:2-PS [side 2] + ADP [side 1] + phosphate [side 1] = 24:0-18:2-PS [side 1] + ATP [side 1] + H2O [side 1]
Mass and charge balanced. Transport between compartments.
Compounds:
- H(+) (MNXM1; mnx:PROTON), H, charge 1, SMILES [H+]
- 24:0-18:2-PS (MNXM32636; chebi:191368), C48H89NO10P, charge -1, SMILES CCCCC/C=C\C/C=C\CCCCCCCC(=O)O[C@H](COC(=O)CCCCCCCCCCCCCCCCCCCCCCC)COP(=O)([O-])OC[C@H]([NH3+])C(=O)[O-]
- ADP (MNXM40333; chebi:456216), C10H12N5O10P2, charge -3, SMILES NC1=NC=NC2=C1N=CN2[C@@H]1O[C@H](COP(=O)([O-])OP(=O)([O-])[O-])[C@@H](O)[C@H]1O
- phosphate (MNXM9; chebi:43474), HO4P, charge -2, SMILES [H]OP(=O)([O-])[O-]
- ATP (MNXM3; chebi:30616), C10H12N5O13P3, charge -4, SMILES NC1=NC=NC2=C1N=CN2[C@@H]1O[C@H](COP(=O)([O-])OP(=O)([O-])OP(=O)([O-])[O-])[C@@H](O)[C@H]1O
- H2O (WATER; mnx:WATER), H2O, charge 0, SMILES [H]O[H]
EC numbers: 3.6.3.1 (Transferred entry: 7.6.2.1)

The same reaction in each source database:
- ModelSEED rxn18337 (Mg2+-ATPase; 3.6.3.1-RXN.ce.metaexp.CPD-8409_CPD-8409; ATP phosphohydrolase (phospholipid-flipping); aminophospholipid-transporting ATPase; flippase; phospholipid-translocating ATPase): H2O [inside] + ATP [inside] + 1-24:0-2-18:2-phosphatidylserine [inside] = ADP [inside] + Phosphate [inside] + H+ [inside] + 1-24:0-2-18:2-phosphatidylserine [outside]
